# KLF15 (KLF transcription factor 15)

Organism: Homo sapiens
Source: CollecTRI
Content: signed transcription factor to target gene interactions collected from curated and text-mined resources

Activated targets (11):
- AKR1C3 (aldo-keto reductase family 1 member C3): ExTRI, NTNU curated; PMID 19366843
- C1QTNF12 (C1q and TNF related 12): ExTRI, NTNU curated; PMID 24358263
- CMKLR1 (chemerin chemokine-like receptor 1): ExTRI, GEREDB; PMID 20663411
- CMKLR2 (chemerin chemokine-like receptor 2): GEREDB; PMID 20663411
- E2F1 (E2F transcription factor 1): ExTRI, GEREDB, NTNU curated; PMID 20123965
- LRP5 (LDL receptor related protein 5): DoRothEA-A, ExTRI, GEREDB, HTRI, TRRUST; PMID 20141633
- NR3C1 (nuclear receptor subfamily 3 group C member 1): ExTRI, NTNU curated; PMID 23508109
- PCK2 (phosphoenolpyruvate carboxykinase 2, mitochondrial): GEREDB; PMID 15649433
- PPARG (peroxisome proliferator activated receptor gamma): ExTRI, SIGNOR; PMID 15664998
- RARRES2 (retinoic acid receptor responder 2): GEREDB; PMID 20663411
- SLC2A4 (solute carrier family 2 member 4): ExTRI, GEREDB, TFactS; PMID 12097321, 12426306

Repressed targets (4):
- CCN2 (cellular communication network factor 2): ExTRI, GEREDB; PMID 18586263
- CLCNKA (chloride voltage-gated channel Ka): GEREDB, TFactS, TRRUST; PMID 10982849, 11473619, 16615998
- RBP3 (retinol binding protein 3): NTNU curated, SIGNOR, TRRUST; PMID 15277472, 15963234
- RHO (rhodopsin): ExTRI, SIGNOR, TRRUST; PMID 15277472, 15963234

Targets with no sign in the literature, counted as activated by default (13):
- KLF15 (KLF transcription factor 15): ExTRI; PMID 23508109
- GRB10 (growth factor receptor bound protein 10): ExTRI; PMID 15277472, 15963234
- TYRP1 (tyrosinase related protein 1): ExTRI; PMID 20709022
- DEPP1 (DEPP autophagy regulator 1): ExTRI; PMID 14960588
- MYOCD (myocardin): ExTRI; PMID 20566642
- PPARGC1A (PPARG coactivator 1 alpha): GEREDB; PMID 20393151
- UCP1 (uncoupling protein 1): ExTRI; PMID 20709022
- ADM (adrenomedullin): ExTRI; PMID 19094967
- CEBPA (CCAAT enhancer binding protein alpha): ExTRI; PMID 18391014
- ACSS1 (acyl-CoA synthetase short chain family member 1): ExTRI; PMID 14960588
- NFATC1 (nuclear factor of activated T cells 1): ExTRI; PMID 24680826
- BMPER (BMP binding endothelial regulator): ExTRI; PMID 19767294
- MT2A (metallothionein 2A): ExTRI, NTNU curated; PMID 23508109
